Pathway figure: Working model to explain the role of ethylene (ET) on the regulation of responses to different nutrient deficiencies in plants
Paper: Ethylene and the Regulation of Physiological and Morphological Responses to Nutrient Deficiencies. María José García, et al. Plant Physiol. 2015 Sep;169(1):51-60. PMC4577413, F4

Caption: Working model to explain the role of ethylene (ET) on the regulation of responses to different nutrient deficiencies in plants. Nutrient deficiencies can enhance ET production by up-regulating SAMS, ACS, and ACO genes (; ; ), although the steps leading to this up-regulation are not yet clear. A possibility is that, at first, nutrient deficiencies cause oxidative stress and consequently, accumulation and possibly, accumulation (; ; ; ; ; ; ; ). This - accumulation would stimulate ET production, which in turn, could increase - production (; ; ; ) in a positive feedback loop, leading to enhancement of the nutrient deficiency signal (). When ET is perceived by the receptors, it could act through a CTR1-EIN2-dependent pathway for the regulation of some responses or a CTR1-EIN2-independent pathway for the regulation of other responses (). At the end of these transduction pathways, different ET-related transcription factors, such as RAP2.11, ERF070, EIL3, EIN3/EIL1, or others, would activate different nutrient responses (; ; ; ). Under nutrient sufficiency, several signals that can move through the phloem (mineral ions, peptides, , etc.; ; ; ) could negatively interact with ET to inactivate nutrient responses. However, under nutrient deficiency, other signals that can move through the phloem (microRNAs, auxin, sugars, etc.; ; ; ; ; ) could positively interact with ET to activate the responses. Additionally, ET can influence auxin accumulation and distribution and the expression of some microRNAs (see text for details). Yellow background indicates signals that activate responses, orange background indicates signals that repress responses. AHP, Arabidopsis His Phosphotransfer; ARR, Arabidopsis Response Regulators; ─╢, inhibition; →, promotion.
